References for The Fatty Acid Group Translocation (FAT) Family (TC 4.C.1)

Acharya, R., S.S. Shetty, G. Pavan, F. Monteiro, M. Munikumar, S. Naresh, and N.S. Kumari. (2023). AI-Based Homology Modelling of Fatty Acid Transport Protein 1 Using AlphaFold: Structural Elucidation and Molecular Dynamics Exploration. Biomolecules 13:.
Armitage, A.D., H.M. Cockerton, S. Sreenivasaprasad, J. Woodhall, C.R. Lane, R.J. Harrison, and J.P. Clarkson. (2019). Genomics Evolutionary History and Diagnostics of the Species Group Including Apple and Asian Pear Pathotypes. Front Microbiol 10: 3124.
Black, P.N., and C.C. DiRusso. (2007). Vectorial acylation: linking fatty acid transport and activation to metabolic trafficking. Novartis Found Symp 286: 127-38; discussion 138-41, 162-3, 196-203.
Chen, X., Y. Luo, R. Wang, B. Zhou, Z. Huang, G. Jia, H. Zhao, and G. Liu. (2017). Effects of fatty acid transport protein 1 on proliferation and differentiation of porcine intramuscular preadipocytes. Anim Sci J 88: 731-738.
Cheng, L., S. Zhang, F. Shang, Y. Ning, Z. Huang, R. He, J. Sun, and S. Dong. (2021). Emodin Improves Glucose and Lipid Metabolism Disorders in Obese Mice Activating Brown Adipose Tissue and Inducing Browning of White Adipose Tissue. Front Endocrinol (Lausanne) 12: 618037.
Cui, W., A. Sathyanarayan, M. Lopresti, M. Aghajan, C. Chen, and D.G. Mashek. (2020). Lipophagy-derived fatty acids undergo extracellular efflux via lysosomal exocytosis. Autophagy 1-16. [Epub: Ahead of Print]
DiRusso, C.C., D. Darwis, T. Obermeyer, and P.N. Black. (2008). Functional domains of the fatty acid transport proteins: studies using protein chimeras. Biochim. Biophys. Acta. 1781: 135-143.
Faergeman, N.J., C.C. DiRusso, A. Elberger, J. Knudsen, and P.N. Black. (1997). Disruption of the Saccharomyces cerevisiae homologue to the murine fatty acid transport protein impairs uptake and growth on long-chain fatty acids. J. Biol. Chem. 272: 8531-8538.
Faergeman, N.J., P.N. Black, X.D. Zhao, J. Knudsen, and C.C. DiRusso. (2001). The Acyl-CoA synthetases encoded within FAA1 and FAA4 in Saccharomyces cerevisiae function as components of the fatty acid transport system linking import, activation, and intracellular Utilization. J. Biol. Chem. 276: 37051-37059.
Filali-Mouncef, Y., C. Hunter, F. Roccio, S. Zagkou, N. Dupont, C. Primard, T. Proikas-Cezanne, and F. Reggiori. (2021). The ménage à trois of autophagy, lipid droplets and liver disease. Autophagy 1-24. [Epub: Ahead of Print]
Gimeno, R.E. (2007). Fatty acid transport proteins. Curr. Opin. Lipidol. 18: 271-276.
Golej, D.L., B. Askari, F. Kramer, S. Barnhart, A. Vivekanandan-Giri, S. Pennathur, and K.E. Bornfeldt. (2011). Long-chain acyl-CoA synthetase 4 modulates prostaglandin E₂ release from human arterial smooth muscle cells. J Lipid Res 52: 782-793.
Guo, Z., Y. Shi, B. Jiang, X. Peng, L. Zhang, C. Tu, and T. Wang. (2023). Psoraleae Fructus Ethanol Extract Induced Hepatotoxicity via Impaired Lipid Metabolism Caused by Disruption of Fatty Acid -Oxidation. Oxid Med Cell Longev 2023: 4202861.
Hall, A.M., B.M. Wiczer, T. Herrmann, W. Stremmel, and D.A. Bernlohr. (2005). Enzymatic properties of purified murine fatty acid transport protein 4 and analysis of acyl-CoA synthetase activities in tissues from FATP4 null mice. J. Biol. Chem. 280: 11948-11954.
Hatch, G.M., A.J. Smith, F.Y. Xu, A.M. Hall, and D.A. Bernlohr. (2002). FATP1 channels exogenous FA into 1,2,3-triacyl-sn-glycerol and down-regulates sphingomyelin and cholesterol metabolism in growing 293 cells. J Lipid Res 43: 1380-1389.
Hill, F.F. and D. Angelmaier. (1972). Specific enrichment of mutants of Escherichia coli with an altered acyl CoA synthetase by tritium suicide. Mol. Gen. Genet. 117: 143-152.
Hirsch, D., A. Stahl, and H.F. Lodish. (1998). A family of fatty acid transporters conserved from mycobacterium to man. Proc. Natl. Acad. Sci. U.S.A. 95: 8625-8629.
Jia, Z., Z. Pei, D. Maiguel, C.J. Toomer, and P.A. Watkins. (2007). The fatty acid transport protein (FATP) family: very long chain acyl-CoA synthetases or solute carriers? J. Mol. Neurosci. 33: 25-31.
Khan, S., P.D. Cabral, W.P. Schilling, Z.W. Schmidt, A.N. Uddin, A. Gingras, S.M. Madhavan, J.L. Garvin, and J.R. Schelling. (2017). Kidney Proximal Tubule Lipoapoptosis Is Regulated by Fatty Acid Transporter-2 (FATP2). J Am Soc Nephrol. [Epub: Ahead of Print]
Li, J., Y. Xu, Q. Song, S. Zhang, L. Xie, and J. Yang. (2020). Transmembrane transport mechanism of n-hexadecane by Candida tropicalis: Kinetic study and proteomic analysis. Ecotoxicol Environ Saf 209: 111789. [Epub: Ahead of Print]
Li, S., W.C. Gordon, N.G. Bazan, and M. Jin. (2020). Inverse correlation between fatty acid transport protein 4 and vision in Leber congenital amaurosis associated with RPE65 mutation. Proc. Natl. Acad. Sci. USA 117: 32114-32123.
Li, Y.L., Q.Q. Lu, W.W. Zheng, Z.Y. Zhang, J.Y. Wu, M.H. Wei, X.Z. Zhang, R.D. Liu, Z.Q. Wang, and J. Cui. (2024). Biological characteristics of a new long-chain fatty acid transport protein 1 from Trichinella spiralis and its participation in lipid metabolism, larval moulting, and development. Vet Res 55: 126.
Lin, M.H., F.F. Hsu, and J.H. Miner. (2013). Requirement of fatty acid transport protein 4 for development, maturation, and function of sebaceous glands in a mouse model of ichthyosis prematurity syndrome. J. Biol. Chem. 288: 3964-3976.
Liu, J., Y. Wei, and P. Shen. (2011). [Effect of membrane permeability transition on hepatocyte apoptosis of the microcystin-LR-induced mice]. Wei Sheng Yan Jiu 40: 53-56.
Martin, G., M. Nemoto, L. Gelman, S. Geffroy, J. Najib, J.C. Fruchart, P. Roevens, B. de Martinville, S. Deeb, and J. Auwerx. (2000). The human fatty acid transport protein-1 (SLC27A1; FATP-1) cDNA and gene: organization, chromosomal localization, and expression. Genomics 66: 296-304.
Mater, V., S. Eisner, C. Seidel, and D. Schneider. (2022). The Peripherally Membrane-attached Protein MbFACL6 of Mycobacterium tuberculosis Activates a Broad Spectrum of Substrates. J. Mol. Biol. 434: 167842. [Epub: Ahead of Print]
Maunder, E., J.A. Rothschild, A.M. Fritzen, A.B. Jordy, B. Kiens, M.J. Brick, W.B. Leigh, W.L. Chang, and A.E. Kilding. (2023). Skeletal muscle proteins involved in fatty acid transport influence fatty acid oxidation rates observed during exercise. Pflugers Arch 475: 1061-1072.
Ninomiya, A., S.I. Urayama, R. Suo, S. Itoi, S.I. Fuji, H. Moriyama, and D. Hagiwara. (2020). Mycovirus-Induced Tenuazonic Acid Production in a Rice Blast Fungus. Front Microbiol 11: 1641.
Obermeyer, T., P. Fraisl, C.C. DiRusso, and P.N. Black. (2007). Topology of the yeast fatty acid transport protein Fat1p: mechanistic implications for functional domains on the cytosolic surface of the plasma membrane. J Lipid Res 48: 2354-2364.
Ohkuni, A., Y. Ohno, and A. Kihara. (2013). Identification of acyl-CoA synthetases involved in the mammalian sphingosine 1-phosphate metabolic pathway. Biochem. Biophys. Res. Commun. 442: 195-201.
Saier, M.H., and J.M. Kollman. (1999). Is FatP a long-chain fatty acid transporter? Mol. Microbiol. 33: 670-672.
Schwenk, R.W., G.P. Holloway, J.J. Luiken, A. Bonen, and J.F. Glatz. (2010). Fatty acid transport across the cell membrane: regulation by fatty acid transporters. Prostaglandins Leukot Essent Fatty Acids 82: 149-154.
Song, Y., J. Feng, L. Zhou, G. Shu, X. Zhu, P. Gao, Y. Zhang, and Q. Jiang. (2008). Molecular cloning and ontogenesis expression of fatty acid transport protein-1 in yellow-feathered broilers. J Genet Genomics 35: 327-333.
Steinberg, G.R., D.J. Dyck, J. Calles-Escandon, N.N. Tandon, J.J. Luiken, J.F. Glatz, and A. Bonen. (2002). Chronic leptin administration decreases fatty acid uptake and fatty acid transporters in rat skeletal muscle. J. Biol. Chem. 277: 8854-8860.
Stuhlsatz-Krouper, S.M., N.E. Bennett, and J.E. Schaffer. (1998). Substitution of alanine for serine 250 in the murine fatty acid transport protein inhibits long chain fatty acid transport. J. Biol. Chem. 273: 28642-28650.
Stuhlsatz-Krouper, S.M., N.E. Bennett, and J.E. Schaffer. (1999). Molecular aspects of fatty acid transport: mutations in the IYTSGTTGXPK motif impair fatty acid transport protein function. Prostaglandins Leukot. Essent. Fatty Acids. 60: 285-289.
Trinidad, C.V., H.B. Pathak, S. Cheng, S.C. Tzeng, R. Madan, M.E. Sardiu, L.E. Bantis, C. Deighan, A. Jewell, S. Rayamajhi, Y. Zeng, and A.K. Godwin. (2023). Lineage specific extracellular vesicle-associated protein biomarkers for the early detection of high grade serous ovarian cancer. Sci Rep 13: 18341.
Visser, W.F., C.W. van Roermund, L. Ijlst, H.R. Waterham, and R.J. Wanders. (2007). Metabolite transport across the peroxisomal membrane. Biochem. J. 401: 365-375.
Yu, S., C. Xu, T. Tang, Y. Zhang, K. Effiong, J. Hu, Y. Bi, and X. Xiao. (2023). Down-regulation of iron/zinc ion transport and toxin synthesis in Microcystis aeruginosa exposed to 5,4''-dihydroxyflavone. J Hazard Mater 460: 132396.
Yun, C.S., K. Nishimoto, T. Motoyama, T. Shimizu, T. Hino, N. Dohmae, S. Nagano, and H. Osada. (2020). Unique features of the ketosynthase domain in a nonribosomal peptide synthetase-polyketide synthase hybrid enzyme, tenuazonic acid synthetase 1. J. Biol. Chem. 295: 11602-11612.
Yun, C.S., T. Motoyama, and H. Osada. (2015). Biosynthesis of the mycotoxin tenuazonic acid by a fungal NRPS-PKS hybrid enzyme. Nat Commun 6: 8758.
Zhang, Q., Y. Chen, M. Wang, J. Zhang, Q. Chen, and D. Liu. (2021). Molecular responses to inorganic and organic phosphorus sources in the growth and toxin formation of Microcystis aeruginosa. Water Res 196: 117048.
Zou, Z., C.C. DiRusso, V. Ctrnacta, and P.N. Black. (2002). Fatty acid transport in Saccharomyces cerevisiae. Directed mutagenesis of FAT1 distinguishes the biochemical activities associated with Fat1p. J. Biol. Chem. 277: 31062-31071.